Module: Fatty acid elongation in mitochondria
KEGG module M00085
Class: Pathway modules > Lipid metabolism > Fatty acid metabolism

Reaction steps:
1. Acyl-CoA + Acetyl-CoA => 3-Oxoacyl-CoA. Acyl-CoA + Acetyl-CoA <=> CoA + 3-Oxoacyl-CoA (R00391, EC 2.3.1.16); catalysed by acetyl-CoA acyltransferase 2 (ACAA2, K07508), acetyl-CoA acyltransferase (HADHB, K07509). Genes: human ACAA2, HADHB.
2. 3-Oxoacyl-CoA => (3S)-3-Hydroxyacyl-CoA. (3S)-3-Hydroxyacyl-CoA + NAD+ <=> 3-Oxoacyl-CoA + NADH + H+ (R01778, EC 1.1.1.211, 1.1.1.35); catalysed by 3-hydroxyacyl-CoA dehydrogenase (HADH, K00022), enoyl-CoA hydratase / long-chain 3-hydroxyacyl-CoA dehydrogenase (HADHA, K07515). Genes: human HADH, HADHA.
3. (3S)-3-Hydroxyacyl-CoA => trans-2,3-Dehydroacyl-CoA. (3S)-3-Hydroxyacyl-CoA <=> trans-2,3-Dehydroacyl-CoA + H2O (R02685, EC 4.2.1.17, 4.2.1.74); catalysed by enoyl-CoA hydratase (ECHS1, K07511), enoyl-CoA hydratase / long-chain 3-hydroxyacyl-CoA dehydrogenase (HADHA, K07515). Genes: human ECHS1, HADHA.
4. trans-2,3-Dehydroacyl-CoA => Acyl-CoA. Acyl-CoA + NADP+ <=> trans-2,3-Dehydroacyl-CoA + NADPH + H+ (R07162, EC 1.3.1.38); catalysed by mitochondrial enoyl-[acyl-carrier protein] reductase / trans-2-enoyl-CoA reductase (MECR, NRBF1, K07512). Genes: human MECR; budding yeast ETR1; Arabidopsis AT3G45770.
5. From the substrate of step 1: Butanoyl-CoA + Acetyl-CoA => 3-Oxohexanoyl-CoA. Acetyl-CoA + Butanoyl-CoA <=> CoA + 3-Oxohexanoyl-CoA (R01177, EC 2.3.1.16, 2.3.1.9); catalysed by acetyl-CoA acyltransferase 2 (ACAA2, K07508), acetyl-CoA acyltransferase (HADHB, K07509). Genes: human ACAA2, HADHB.
6. 3-Oxohexanoyl-CoA => (S)-Hydroxyhexanoyl-CoA. (S)-Hydroxyhexanoyl-CoA + NAD+ <=> 3-Oxohexanoyl-CoA + NADH + H+ (R04748, EC 1.1.1.211, 1.1.1.35); catalysed by 3-hydroxyacyl-CoA dehydrogenase (HADH, K00022), enoyl-CoA hydratase / long-chain 3-hydroxyacyl-CoA dehydrogenase (HADHA, K07515). Genes: human HADH, HADHA.
7. (S)-Hydroxyhexanoyl-CoA => trans-Hex-2-enoyl-CoA. (S)-Hydroxyhexanoyl-CoA <=> trans-Hex-2-enoyl-CoA + H2O (R04749, EC 4.2.1.17, 4.2.1.74); catalysed by enoyl-CoA hydratase (ECHS1, K07511), enoyl-CoA hydratase / long-chain 3-hydroxyacyl-CoA dehydrogenase (HADHA, K07515). Genes: human ECHS1, HADHA.
8. trans-Hex-2-enoyl-CoA => Hexanoyl-CoA. trans-Hex-2-enoyl-CoA + NADPH + H+ <=> Hexanoyl-CoA + NADP+ (R06985, EC 1.3.1.38, 1.3.1.8); catalysed by mitochondrial enoyl-[acyl-carrier protein] reductase / trans-2-enoyl-CoA reductase (MECR, NRBF1, K07512). Genes: human MECR; budding yeast ETR1; Arabidopsis AT3G45770.
9. Hexanoyl-CoA + Acetyl-CoA => 3-Oxooctanoyl-CoA. Hexanoyl-CoA + Acetyl-CoA <=> CoA + 3-Oxooctanoyl-CoA (R04747, EC 2.3.1.16); catalysed by acetyl-CoA acyltransferase 2 (ACAA2, K07508), acetyl-CoA acyltransferase (HADHB, K07509). Genes: human ACAA2, HADHB.
10. 3-Oxooctanoyl-CoA => (S)-3-Hydroxyoctanoyl-CoA. (S)-3-Hydroxyoctanoyl-CoA + NAD+ <=> 3-Oxooctanoyl-CoA + NADH + H+ (R04745, EC 1.1.1.211, 1.1.1.35); catalysed by 3-hydroxyacyl-CoA dehydrogenase (HADH, K00022), enoyl-CoA hydratase / long-chain 3-hydroxyacyl-CoA dehydrogenase (HADHA, K07515). Genes: human HADH, HADHA.
11. (S)-3-Hydroxyoctanoyl-CoA => trans-Oct-2-enoyl-CoA. (S)-3-Hydroxyoctanoyl-CoA <=> trans-Oct-2-enoyl-CoA + H2O (R04746, EC 4.2.1.17, 4.2.1.74); catalysed by enoyl-CoA hydratase (ECHS1, K07511), enoyl-CoA hydratase / long-chain 3-hydroxyacyl-CoA dehydrogenase (HADHA, K07515). Genes: human ECHS1, HADHA.
12. trans-Oct-2-enoyl-CoA => Octanoyl-CoA. Octanoyl-CoA + NADP+ <=> trans-Oct-2-enoyl-CoA + NADPH + H+ (R03776, EC 1.3.1.38, 1.3.1.8); catalysed by mitochondrial enoyl-[acyl-carrier protein] reductase / trans-2-enoyl-CoA reductase (MECR, NRBF1, K07512). Genes: human MECR; budding yeast ETR1; Arabidopsis AT3G45770.
13. Octanoyl-CoA + Acetyl-CoA => 3-Oxodecanoyl-CoA. Octanoyl-CoA + Acetyl-CoA <=> CoA + 3-Oxodecanoyl-CoA (R03778, EC 2.3.1.16); catalysed by acetyl-CoA acyltransferase 2 (ACAA2, K07508), acetyl-CoA acyltransferase (HADHB, K07509). Genes: human ACAA2, HADHB.
14. 3-Oxodecanoyl-CoA => (S)-Hydroxydecanoyl-CoA. (S)-Hydroxydecanoyl-CoA + NAD+ <=> 3-Oxodecanoyl-CoA + NADH + H+ (R04743, EC 1.1.1.211, 1.1.1.35); catalysed by 3-hydroxyacyl-CoA dehydrogenase (HADH, K00022), enoyl-CoA hydratase / long-chain 3-hydroxyacyl-CoA dehydrogenase (HADHA, K07515). Genes: human HADH, HADHA.
15. (S)-Hydroxydecanoyl-CoA => trans-Dec-2-enoyl-CoA. (S)-Hydroxydecanoyl-CoA <=> trans-Dec-2-enoyl-CoA + H2O (R04744, EC 4.2.1.17, 4.2.1.74); catalysed by enoyl-CoA hydratase (ECHS1, K07511), enoyl-CoA hydratase / long-chain 3-hydroxyacyl-CoA dehydrogenase (HADHA, K07515). Genes: human ECHS1, HADHA.
16. trans-Dec-2-enoyl-CoA => Decanoyl-CoA. Decanoyl-CoA + NADP+ <=> trans-Dec-2-enoyl-CoA + NADPH + H+ (R04753, EC 1.3.1.38, 1.3.1.8); catalysed by mitochondrial enoyl-[acyl-carrier protein] reductase / trans-2-enoyl-CoA reductase (MECR, NRBF1, K07512). Genes: human MECR; budding yeast ETR1; Arabidopsis AT3G45770.
17. Decanoyl-CoA + Acetyl-CoA => 3-Oxododecanoyl-CoA. Decanoyl-CoA + Acetyl-CoA <=> CoA + 3-Oxododecanoyl-CoA (R04742, EC 2.3.1.16); catalysed by acetyl-CoA acyltransferase 2 (ACAA2, K07508), acetyl-CoA acyltransferase (HADHB, K07509). Genes: human ACAA2, HADHB.
18. 3-Oxododecanoyl-CoA => (S)-3-Hydroxydodecanoyl-CoA. (S)-3-Hydroxydodecanoyl-CoA + NAD+ <=> 3-Oxododecanoyl-CoA + NADH + H+ (R04741, EC 1.1.1.211, 1.1.1.35); catalysed by 3-hydroxyacyl-CoA dehydrogenase (HADH, K00022), enoyl-CoA hydratase / long-chain 3-hydroxyacyl-CoA dehydrogenase (HADHA, K07515). Genes: human HADH, HADHA.
19. (S)-3-Hydroxydodecanoyl-CoA => 2-trans-Dodecenoyl-CoA. (S)-3-Hydroxydodecanoyl-CoA <=> 2-trans-Dodecenoyl-CoA + H2O (R04170, EC 4.2.1.17, 4.2.1.74); catalysed by enoyl-CoA hydratase (ECHS1, K07511), enoyl-CoA hydratase / long-chain 3-hydroxyacyl-CoA dehydrogenase (HADHA, K07515). Genes: human ECHS1, HADHA.
20. 2-trans-Dodecenoyl-CoA => Lauroyl-CoA. Lauroyl-CoA + NADP+ <=> 2-trans-Dodecenoyl-CoA + NADPH + H+ (R03856, EC 1.3.1.38, 1.3.1.8); catalysed by mitochondrial enoyl-[acyl-carrier protein] reductase / trans-2-enoyl-CoA reductase (MECR, NRBF1, K07512). Genes: human MECR; budding yeast ETR1; Arabidopsis AT3G45770.
21. Lauroyl-CoA + Acetyl-CoA => 3-Oxotetradecanoyl-CoA. Lauroyl-CoA + Acetyl-CoA <=> CoA + 3-Oxotetradecanoyl-CoA (R03858, EC 2.3.1.16); catalysed by acetyl-CoA acyltransferase 2 (ACAA2, K07508), acetyl-CoA acyltransferase (HADHB, K07509). Genes: human ACAA2, HADHB.
22. 3-Oxotetradecanoyl-CoA => (S)-3-Hydroxytetradecanoyl-CoA. (S)-3-Hydroxytetradecanoyl-CoA + NAD+ <=> 3-Oxotetradecanoyl-CoA + NADH (R04739, EC 1.1.1.211, 1.1.1.35); catalysed by 3-hydroxyacyl-CoA dehydrogenase (HADH, K00022), enoyl-CoA hydratase / long-chain 3-hydroxyacyl-CoA dehydrogenase (HADHA, K07515). Genes: human HADH, HADHA.
23. (S)-3-Hydroxytetradecanoyl-CoA => trans-Tetradec-2-enoyl-CoA. (S)-3-Hydroxytetradecanoyl-CoA <=> trans-Tetradec-2-enoyl-CoA + H2O (R04740, EC 4.2.1.17, 4.2.1.74); catalysed by enoyl-CoA hydratase (ECHS1, K07511), enoyl-CoA hydratase / long-chain 3-hydroxyacyl-CoA dehydrogenase (HADHA, K07515). Genes: human ECHS1, HADHA.
24. trans-Tetradec-2-enoyl-CoA => Tetradecanoyl-CoA. Tetradecanoyl-CoA + NADP+ <=> trans-Tetradec-2-enoyl-CoA + NADPH + H+ (R03989, EC 1.3.1.38, 1.3.1.8); catalysed by mitochondrial enoyl-[acyl-carrier protein] reductase / trans-2-enoyl-CoA reductase (MECR, NRBF1, K07512). Genes: human MECR; budding yeast ETR1; Arabidopsis AT3G45770.
25. Tetradecanoyl-CoA + Acetyl-CoA => 3-Oxopalmitoyl-CoA. Tetradecanoyl-CoA + Acetyl-CoA <=> CoA + 3-Oxopalmitoyl-CoA (R03991, EC 2.3.1.155, 2.3.1.16); catalysed by acetyl-CoA acyltransferase 2 (ACAA2, K07508), acetyl-CoA acyltransferase (HADHB, K07509). Genes: human ACAA2, HADHB.
26. 3-Oxopalmitoyl-CoA => (S)-3-Hydroxyhexadecanoyl-CoA. (S)-3-Hydroxyhexadecanoyl-CoA + NAD+ <=> 3-Oxopalmitoyl-CoA + NADH + H+ (R04737, EC 1.1.1.211, 1.1.1.35); catalysed by 3-hydroxyacyl-CoA dehydrogenase (HADH, K00022), enoyl-CoA hydratase / long-chain 3-hydroxyacyl-CoA dehydrogenase (HADHA, K07515). Genes: human HADH, HADHA.
27. (S)-3-Hydroxyhexadecanoyl-CoA => trans-Hexadec-2-enoyl-CoA. (S)-3-Hydroxyhexadecanoyl-CoA <=> trans-Hexadec-2-enoyl-CoA + H2O (R04738, EC 4.2.1.17, 4.2.1.74); catalysed by enoyl-CoA hydratase (ECHS1, K07511), enoyl-CoA hydratase / long-chain 3-hydroxyacyl-CoA dehydrogenase (HADHA, K07515). Genes: human ECHS1, HADHA.
28. trans-Hexadec-2-enoyl-CoA => Palmitoyl-CoA. Palmitoyl-CoA + NADP+ <=> trans-Hexadec-2-enoyl-CoA + NADPH + H+ (R01278, EC 1.3.1.38, 1.3.1.8); catalysed by mitochondrial enoyl-[acyl-carrier protein] reductase / trans-2-enoyl-CoA reductase (MECR, NRBF1, K07512). Genes: human MECR; budding yeast ETR1; Arabidopsis AT3G45770.

Required orthologs, block by block:
1. acetyl-CoA acyltransferase 2 (ACAA2, K07508) or acetyl-CoA acyltransferase (HADHB, K07509)
2. [3-hydroxyacyl-CoA dehydrogenase (HADH, K00022), then enoyl-CoA hydratase (ECHS1, K07511)] or enoyl-CoA hydratase / long-chain 3-hydroxyacyl-CoA dehydrogenase (HADHA, K07515)
3. mitochondrial enoyl-[acyl-carrier protein] reductase / trans-2-enoyl-CoA reductase (MECR, NRBF1, K07512)

Logical definition:
(K07508,K07509) ((K00022 K07511),K07515) K07512

Organisms with the complete set:
  795 genomes: Animals 780, Protists 9, Fungi 6
  Including Homo sapiens (human), Mus musculus (house mouse), Drosophila melanogaster (fruit fly), Caenorhabditis elegans (nematode)

Pathways:
  Fatty acid elongation (map00062)
  Metabolic pathways (map01100)
  Fatty acid metabolism (map01212)

Reaction modules:
  RM020  Fatty acid synthesis using acetyl-CoA (reversal of RM018)
